MRPL34: innate immunity interactions
Curated in InnateDB. Organism: Homo sapiens.

- APP physically associates with MRPL34 (physical association). protein array, PMID 21832049